Kallikrein-2 (gene KLK2, UniProt P20151, HMDBP13673); also called Glandular kallikrein-1, Tissue kallikrein-2, hGK-1

Organism: Homo sapiens
EC: 3.4.21.35
Specific function: Glandular kallikreins cleave Met-Lys and Arg-Ser bonds in kininogen to release Lys-bradykinin.
Domains: Trypsin (PF00089)

Pathways:
Endocrine and other factor-regulated calcium reabsorption (map04961); Renin-angiotensin system (map04614)

Associated metabolites:
Kallidin

Gene Ontology:
Biological process: regulation of androgen receptor signaling pathway; zymogen activation; extracellular matrix disassembly; regulation of systemic arterial blood pressure
Cellular component: secretory granule; extracellular region; extracellular vesicular exosome
Molecular function: serine-type endopeptidase activity

References:
PMID 14702039, PMID 15489334, PMID 15057824, PMID 10391209, PMID 14759258, PMID 2824146, PMID 1726490, PMID 10544017, PMID 11054574